A drug

Properties:
- Formula: C17H17N3O3S
- Exact mass: 343.0991
- Mol weight: 343.40

Efficacy:
- Antisecretory (gastric acid), Proton pump inhibitor

Targets:
- ATP4

Pathways of the targets:
- Collecting duct acid secretion (hsa04966)
- Gastric acid secretion (hsa04971)

Class:
- Gastrointestinal agent
- DG01975  Agents for peptic ulcer
- DG01646  Proton pump inhibitor (PPI)

The drug described above: Picoprazole (INN)
KEGG drug D05901

Classification:
- Drug groups > Gastrointestinal agent > DG01975  Agents for peptic ulcer > DG01646  Proton pump inhibitor (PPI)
- Target-based classification of drugs > Enzymes > Hydrolases (EC3) > ATPase > ATP4

Comment:
- Benzimidazole derivative

Cross-references:
- CAS: 78090-11-6
- PubChem: 17398309
- LigandBox: D05901
- J-GLOBAL: J126.216E
